# PLK4
Type: protein
Organism: Homo sapiens
Identifier: O00444
Protein name: Serine/threonine-protein kinase PLK4

Targets:
- PLK4 up-regulates the quantity of CDC25C by phosphorylation. PMID 35912011
- PLK4 up-regulates CENPJ by phosphorylation at Ser595. PMID 20531387
- PLK4 up-regulates the activity of CEP131 by phosphorylation at Ser78. PMID 30804208
- PLK4 up-regulates the activity of NEDD1 by phosphorylation at Ser325. PMID 33351100
- PLK4 up-regulates the activity of PCM1 by phosphorylation at Ser372. PMID 26755742
- PLK4 up-regulates PLK4 by phosphorylation at Ser305. PMID 20032307
- PLK4 up-regulates the activity of TUBGCP6 by phosphorylation at Ser1465, Ser1087, Ser1176, Ser392, Ser1168, Ser1114, Ser1437, Ser1195, Ser1249, Ser1060. PMID 22302995
- PLK4 down-regulates the activity of FBXW5 by phosphorylation at Ser151. PMID 21725316